References for The Phage P22 Injectisome (P22 Injectisome) Family (TC 1.K.4)

Israel, V. (1977). E proteins of bacteriophage P22. I. Identification and ejection from wild-type and defective particles. J. Virol. 23: 91-97.
Olia AS., Casjens S. and Cingolani G. (2007). Structure of phage P22 cell envelope-penetrating needle. Nat Struct Mol Biol. 14(12):1221-6.
Perez, G.L. and S. Maloy, personal communication.
Perez, G.L., B. Huynh, M. Slater, and S. Maloy. (2009). Transport of phage P22 DNA across the cytoplasmic membrane. J. Bacteriol. 191: 135-140.
Zhao, H., J.A. Speir, T. Matsui, Z. Lin, L. Liang, A.Y. Lynn, B. Varnado, T.M. Weiss, and L. Tang. (2016). Structure of a Bacterial Virus DNA-Injection Protein Complex Reveals a Decameric Assembly with a Constricted Molecular Channel. PLoS One 11: e0149337.